Curated chemical-gene interactions, Comparative Toxicogenomics Database
Organism: Homo sapiens

The compound results in increased expression of mRNA:
- ATF3, CXCL8, DNAJB4 (PMID 27965148)

Interactions in context:
- the compound inhibits the reaction [IYD protein results in increased metabolism of Monoiodotyrosine] (PMID 33352258)
- the compound inhibits the reaction [SLC22A2 protein results in increased uptake of 4-(4-dimethylaminostyryl)-1-methylpyridinium] (PMID 21599003)

Effects on cell and tissue processes:
- the compound results in increased response to UV-A, in Keratinocytes, Cell Line (PMID 17141480)
- [the compound results in increased response to UV-A] which results in increased activity of CASP3 protein, in Keratinocytes, Cell Line (PMID 17141480)
- [the compound results in increased response to UV-A] which results in increased cleavage of PARP1 protein, in Keratinocytes, Cell Line (PMID 17141480)

Compound: 3,3',4',5-tetrachlorosalicylanilide (MeSH C003390)
